L-tryptophan biosynthesis in Xanthomonas oryzae pv. oryzae (strain MAFF 311018)

Class: Amino-acid biosynthesis

Sub-pathway: L-tryptophan from chorismate
Step 2 of 5: Anthranilate phosphoribosyltransferase, gene trpD (XOO3936), UniProt Q2NYD6, EC 2.4.2.18
  N-(5-phospho-beta-D-ribosyl)anthranilate + diphosphate = 5-phospho-alpha-D-ribose 1-diphosphate + anthranilate [RHEA:11768]
  Cofactors: Mg(2+)
  Function: Catalyzes the transfer of the phosphoribosyl group of 5-phosphorylribose-1-pyrophosphate (PRPP) to anthranilate to yield N-(5'-phosphoribosyl)-anthranilate (PRA).
  Evidence for the pathway: by sequence model
Step 3 of 5: N-(5'-phosphoribosyl)anthranilate isomerase, gene trpF (XOO3082), UniProt Q2P0U0, EC 5.3.1.24
  N-(5-phospho-beta-D-ribosyl)anthranilate = 1-(2-carboxyphenylamino)-1-deoxy-D-ribulose 5-phosphate [RHEA:21540]
  Evidence for the pathway: by sequence model
Step 4 of 5: Indole-3-glycerol phosphate synthase, gene trpC (XOO3935), UniProt Q2NYD7, EC 4.1.1.48
  1-(2-carboxyphenylamino)-1-deoxy-D-ribulose 5-phosphate + H(+) = (1S,2R)-1-C-(indol-3-yl)glycerol 3-phosphate + CO2 + H2O [RHEA:23476]
  Evidence for the pathway: by sequence model
Step 5 of 5: Tryptophan synthase alpha chain, gene trpA (XOO3079), UniProt Q2P0U3, EC 4.2.1.20
  (1S,2R)-1-C-(indol-3-yl)glycerol 3-phosphate + L-serine = D-glyceraldehyde 3-phosphate + L-tryptophan + H2O [RHEA:10532]
  Evidence for the pathway: by sequence model
Step 5 of 5: Tryptophan synthase beta chain, gene trpB (XOO3080), UniProt Q2P0U2, EC 4.2.1.20
  (1S,2R)-1-C-(indol-3-yl)glycerol 3-phosphate + L-serine = D-glyceraldehyde 3-phosphate + L-tryptophan + H2O [RHEA:10532]
  Cofactors: pyridoxal 5'-phosphate
  Evidence for the pathway: by sequence model
